Pathway figure: Neuroprotective effects of ramelteon on cerebral ischemic injury
Paper: Melatonin receptor agonist ramelteon attenuates mouse acute and chronic ischemic brain injury. Xiao-li Wu, et al. Acta Pharmacol Sin. 2020 Aug;41(8):1016-1024. PMC7470806, F6
Text mining of the figure suggests these Homo sapiens genes: TIMM8A, PRKAG2, PRKAA1, PRKAA2, PRKAB1, PRKAB2, PRKAG1, PRKAG3

Caption: Diagram of the neuroprotective effects of ramelteon on cerebral ischemic injury. Ramelteon inhibited the cerebral-ischemia-induced activation of autophagy through the AMPK/mTOR signaling pathway. These effects were blocked by the melatonin receptor inhibitor 4-P-PDOT
